Model for dCK function in the context of cytosolic deoxycytidine metabolism
Requirement for deoxycytidine kinase in T and B lymphocyte development. Gerald Toy, et al. Proc Natl Acad Sci U S A. 2010 Mar 23;107(12):5551-5556. PMC2851816, F1

Model for dCK function in the context of cytosolic deoxycytidine metabolism. The two biochemical pathways (salvage and de novo) involved in deoxycytidine metabolism converge at the level of dCDP. The flux through the salvage pathway is bidirectional because of a substrate cycle in which deoxycytidine (dC) is continuously converted to (by dCK) and from (by NT) its corresponding monophosphate (dCMP). The rates of the phosphorylation and dephosphorylation reactions are regulated by feedback mechanisms and by substrate availability. Upstream of dCK, cellular and extracellular dC pools are in equilibrium via the nucleoside transporters (ENTs). Downstream of dCK, the dCMP pool is in equilibrium with the dCDP pool. The de novo pathway contributes to the dCDP pool by RNR-mediated reduction of CDP. ENT, equilibrative nucleoside transporters; NT, 5′ nucleotidase; dCDP, deoxycytidine diphosphate; CDP, cytidine diphosphate; RNR, ribonucleotide reductase.
